IAA-Gln (cpd27278) in ModelSEED biochemistry

formula C15H16N3O4, charge -1, mass 303.0; SMILES NC(=O)CC[C@H](NC(=O)Cc1c[nH]c2ccccc12)C(=O)[O-]; InChIKey DVJIJAYHBZALOJ-LBPRGKRZSA-M

Synonyms: (indol-3-yl)acetyl-L-glutamine; Nalpha-(indol-3-ylacetyl)-glutamine; indole-3-acetyl-Gln; indole-3-acetyl-L-glutamine; indole-3-acetyl-glutamine

MetaCyc INDOLE-3-ACETYL-GLN

Formed in:
- ATP + L-Glutamine + Indoleacetate <=> PPi + AMP + H+ + IAA-Gln (rxn23824, EC 6.3.-.-)
- L-Glutamine + Indoleacetate <=> H2O + IAA-Gln (rxn30815)